Candidate Homo sapiens genes, from OCR of the figure and alias matching: MAVS, TBK1, IRF3, IRF7, JAK1, IRF9, TYK2, STAT2

Caption: Innate immune system recognition, IFN signaling, and immune evasion by viruses. Upon sensing of viruses by RIG-I and MDA5, NF-κB, IRF3, and IRF7 stimulate the production of proinflammatory cytokines, IFN-I and IFN-III. IFNs are secreted in an autocrine and paracrine manner to induce the expression of ISGs via the JAK/STAT signaling pathway. (RIG-1, retinoic acid-inducible gene I; MDA5, melanoma differentiation-associated gene 5; NF-κB, nuclear factor-κB; IRF3, interferon regulatory factor 3; IRF7, interferon regulatory factor 7).
Paper: Roles and functions of SARS-CoV-2 proteins in host immune evasion. Farooq Rashid, et al. Front Immunol. 2022;13:940756. PMC9394213, F2
Pathway figure: Roles and functions of SARS-CoV-2 proteins in host immune evasion
